# IV2Fuc-Gg4-Cer
KEGG glycan G00476
Also called: (Gal)2 (GalNAc)1 (Glc)1 (LFuc)1 (Cer)1

## Properties
- Mass: 835.8 (Cer)
- Composition: (Gal)2 (GalNAc)1 (Glc)1 (LFuc)1 (Cer)1

## Classification
- Lipids > SP  Sphingolipids > SP05 Neutral glycosphingolipids > SP0503 GalNAcb1-4Galb1-4Glc- (Ganglio series)
